crotonobetainyl-CoA hydratase (Carnitinyl-CoA dehydratase, caiD, UniProt P31551)

Organism: Escherichia coli K-12
EC: 4.2.1.149

Function
Involved in hydro-lyase activity. Catalyzes the reversible dehydration of L-carnitinyl-CoA to crotonobetainyl-CoA.

Reactions catalysed
L-Carnitinyl-CoA => Crotonobetainyl-CoA + Water

Reactions it takes part in
carnitine racemase => crotonobetainyl-CoA hydratase